Relations of Homo sapiens BAZ1A in Comparative Toxicogenomics Database, through Pathway Commons
Gene-to-gene relations here were derived automatically, often by joining two papers through a shared chemical. They need not mean that one gene acts on the other.

BAZ1A has its expression controlled by NOG [PMID 27188386].
BAZ1A is affected by (+)-catechin [PMID 24763279]; (-)-epigallocatechin 3-gallate [PMID 22079256]; 17beta-estradiol [PMID 23019147, 31614463]; 2-methylcholine [PMID 21179406]; FR900359 [PMID 37730182]; N(alpha)-methyl-L-tryptophan [PMID 31054353]; Vitamin E [PMID 19244175]; aflatoxin B1 [PMID 19770486, 20106945, 22100608]; all-trans-retinoic acid [PMID 20488242, 23724009, 33167477]; atrazine [PMID 22378314]; benzo[a]pyrene [PMID 22316170, 26238291]; benzo[a]pyrene diol epoxide I [PMID 19150397, 26238291]; bisphenol A [PMID 26063408, 29275510, 33221593]; cadmium atom [PMID 35301059]; caffeine [PMID 35688186]; carbamazepine [PMID 25979313]; copper(II) sulfate [PMID 19549813]; cyclosporin A [PMID 25562108]; daidzein [PMID 16963248]; diethylstilbestrol [PMID 36621641]; disodium selenite [PMID 18175754]; dorsomorphin [PMID 27188386]; doxorubicin [PMID 29803840]; endosulfan [PMID 26615145]; fulvestrant [PMID 31601247].
BAZ1A is affected by genistein [PMID 16963248]; glycitein [PMID 16963248]; indometacin [PMID 16984733]; lead(0) [PMID 28903495]; methotrexate [PMID 24449571]; methylmercury chloride [PMID 28001369]; panobinostat [PMID 26272509, 27188386]; phenylmercury acetate [PMID 26272509, 27188386]; piroxicam [PMID 21858171]; potassium chromate [PMID 22079256]; quercetin [PMID 21632981]; ribonucleotide; tamoxifen [PMID 14699072]; testosterone enanthate [PMID 17440010]; toluene [PMID 28245982]; trichostatin A [PMID 24935251, 26272509, 27188386]; valproic acid [PMID 23179753, 24383497, 24935251, 26272509, 27188386, 29154799]; vorinostat [PMID 26272509, 27188386].